adenosine(N)/adenosine(N+1) in rRNA + 4 S-adenosyl-L-methionine = N(6)-dimethyladenosine(N)/N(6)-dimethyladenosine(N+1) in rRNA + 4 S-adenosyl-L-homocysteine + 4 H(+)
Rhea reaction RHEA:78527

Left side:
- adenosine(N)/adenosine(N+1) in rRNA: GENERIC:19105; reactive part AMP residue (CHEBI:74411, position N); reactive part AMP residue (CHEBI:74411, position N+1)
- 4 x S-adenosyl-L-methionine [S-adenosyl-L-methionine zwitterion]: CHEBI:59789; formula C15H23N6O5S, charge 1; SMILES C[S+](CC[C@H]([NH3+])C(=O)[O-])C[C@H]1O[C@@H](n2cnc3c(N)ncnc32)[C@H](O)[C@@H]1O
Right side:
- N(6)-dimethyladenosine(N)/N(6)-dimethyladenosine(N+1) in rRNA: GENERIC:19106; reactive part N(6)-dimethyladenosine 5'-phosphate residue (CHEBI:74493, position N); reactive part N(6)-dimethyladenosine 5'-phosphate residue (CHEBI:74493, position N+1)
- 4 x S-adenosyl-L-homocysteine [S-adenosyl-L-homocysteine zwitterion]: CHEBI:57856; formula C14H20N6O5S, charge 0; SMILES Nc1ncnc2c1ncn2[C@@H]1O[C@H](CSCC[C@H]([NH3+])C(=O)[O-])[C@@H](O)[C@H]1O
- 4 x H(+) [hydron]: CHEBI:15378; formula H, charge 1; SMILES [H+]
Reaction SMILES (left to right): *O[C@H]1[C@@H](O)[C@H](N2C=NC3=C2N=CN=C3N)O[C@@H]1COP(*)(=O)[O-].*O[C@H]1[C@@H](O)[C@H](N2C=NC3=C2N=CN=C3N)O[C@@H]1COP(*)(=O)[O-].C[S+](CC[C@H]([NH3+])C(=O)[O-])C[C@H]1O[C@@H](N2C=NC3=C2N=CN=C3N)[C@H](O)[C@@H]1O.C[S+](CC[C@H]([NH3+])C(=O)[O-])C[C@H]1O[C@@H](N2C=NC3=C2N=CN=C3N)[C@H](O)[C@@H]1O.C[S+](CC[C@H]([NH3+])C(=O)[O-])C[C@H]1O[C@@H](N2C=NC3=C2N=CN=C3N)[C@H](O)[C@@H]1O.C[S+](CC[C@H]([NH3+])C(=O)[O-])C[C@H]1O[C@@H](N2C=NC3=C2N=CN=C3N)[C@H](O)[C@@H]1O>>*O[C@H]1[C@@H](O)[C@H](N2C=NC3=C2N=CN=C3N(C)C)O[C@@H]1COP(*)(=O)[O-].*O[C@H]1[C@@H](O)[C@H](N2C=NC3=C2N=CN=C3N(C)C)O[C@@H]1COP(*)(=O)[O-].NC1=NC=NC2=C1N=CN2[C@@H]1O[C@H](CSCC[C@H]([NH3+])C(=O)[O-])[C@@H](O)[C@H]1O.NC1=NC=NC2=C1N=CN2[C@@H]1O[C@H](CSCC[C@H]([NH3+])C(=O)[O-])[C@@H](O)[C@H]1O.NC1=NC=NC2=C1N=CN2[C@@H]1O[C@H](CSCC[C@H]([NH3+])C(=O)[O-])[C@@H](O)[C@H]1O.NC1=NC=NC2=C1N=CN2[C@@H]1O[C@H](CSCC[C@H]([NH3+])C(=O)[O-])[C@@H](O)[C@H]1O.[H+].[H+].[H+].[H+]
Status: approved, chemically balanced.
General form of 4 reaction(s):
- adenosine(1518)/adenosine(1519) in 16S rRNA + 4 S-adenosyl-L-methionine = N(6)-dimethyladenosine(1518)/N(6)-dimethyladenosine(1519) in 16S rRNA + 4 S-adenosyl-L-homocysteine + 4 H(+) (RHEA:19609)
- adenosine(1779)/adenosine(1780) in 18S rRNA + 4 S-adenosyl-L-methionine = N(6)-dimethyladenosine(1779)/N(6)-dimethyladenosine(1780) in 18S rRNA + 4 S-adenosyl-L-homocysteine + 4 H(+) (RHEA:42780)
- adenosine(1785)/adenosine(1786) in 18S rRNA + 4 S-adenosyl-L-methionine = N(6)-dimethyladenosine(1785)/N(6)-dimethyladenosine(1786) in 18S rRNA + 4 S-adenosyl-L-homocysteine + 4 H(+) (RHEA:47640)
- adenosine(1914)/adenosine(1915) in 18S rRNA + 4 S-adenosyl-L-methionine = N(6)-dimethyladenosine(1914)/N(6)-dimethyladenosine(1915) in 18S rRNA + 4 S-adenosyl-L-homocysteine + 4 H(+) (RHEA:47644)

Enzymes curated in Swiss-Prot (7 proteins, 7 organisms):
- Homo sapiens (Human): TFB1M, Dimethyladenosine transferase 1, mitochondrial (Q8WVM0; experimental; PMID:12496758, PMID:31251801)
- Mus musculus (Mouse): Tfb1m, Dimethyladenosine transferase 1, mitochondrial (Q8JZM0; experimental; PMID:19356719)
- Bos taurus (Bovine): TFB1M, Mitochondrial dimethyladenosine transferase 1 (Q2TBQ0; by similarity)
- Macaca fascicularis (Crab-eating macaque) (Cynomolgus monkey): TFB1M, Dimethyladenosine transferase 1, mitochondrial (Q2PG46; by similarity)
- Pongo abelii (Sumatran orangutan) (Pongo pygmaeus abelii): TFB1M, Dimethyladenosine transferase 1, mitochondrial (Q5R4V9; by similarity)
- Xenopus laevis (African clawed frog): tfb1m.L, Dimethyladenosine transferase 1, mitochondrial (Q7T0W5; by similarity)
- Xenopus tropicalis (Western clawed frog) (Silurana tropicalis): tfb1m, Dimethyladenosine transferase 1, mitochondrial (Q28HM1; by similarity)

Literature: PMID:23804760, PMID:12496758, PMID:22829145
